Isopyrazam: biotransformation pathway (enviPath, EAWAG-SOIL)

It is noted that isopyrazam exists as syn and anti isomers. Analysis to ascertain the syn:anti isomer ratio during the studies was conducted, and there was no evidence to suggest that the ratio of isomers changed significantly with time in aerobic soil systems. Unextracted residues were relatively low in three out of the four soils tested with the phenyl-labelled a.s., the range being 2.6-5.2% AR at 120 days on these three soils; volatile radioactivity (assumed to be CO2) was also low at <1% AR at the same time. On the fourth soil (Gartenacker) with the phenyl label, unextracted residues were 9.8-12.8% AR at 120-123 DAT, this increasing to 23.1-29.6% AR at 361 - 369 DAT; CO2 was slightly higher in this particular soil at 0.9-1.6% AR at 120 DAT and 1.5-2.3% at 369 DAT. It was also noted that decline of isopyrazam was significantly greater on this soil with the greatest formation of unextractable residues, suggesting that degradation of the a.s. leads to greater formation of unextracted residues, rather than ultimate degradation to CO2. In the single soil (Gartenacker) tested with the pyrazole labelled a.s., unextracted residues as 120 DAT were 25.7% AR with CO2 at 3.2% AR; at 360 DAT, unextracted residues had rison to 58.3% AR and CO2 to 22.7% AR. It was noted that the decline of isopyrazam was even greater in this particular study than in the equivalent study using the phenyl-labelled a.s. with the same soil (46.7% AR remaining with phenyl label at 120 DAT compared to 15.3% AR at the same time with the pyrazole label). In the study on the pyrazole-labelled a.s., two major metabolites were identified, CSCD 459488 at max. 22.3% AR at 45 DAT, and CSCD 465008 at max 11.5% AR at 150 DAT. Formation of CSCD 465008 involves cleavage of the molecule between the two ring systems such that CSCD 465008 only contains the pyrazole ring. This study also showed up to 33 individual but minor components, the maximum level of which was 4.75% AR. The Applicant clarified that at the end of the study, whilst total unidentified radioactivity constituted 18.9% AR, individual components were maximum 2% AR, i.e. the unidentified metabolite at 4.75% AR had declined in concentration. Thus the RMS considers no further consideration of unidentified radioactivity is required. Thus the route of degradation of isopyrazam would appear to be degradation at variable rate through metabolites CSCD 460260 (i.e. mixture of CSCD 459488 and CSCD 459489) and CSCD 465008 to a large number of minor unidentified products to form predominantly unextracted material. It would appear that ultimate mineralisation from isopyrazam is relatively slow. However, the relatively higher mineralisation in studies where CSCD 465008 was applied (10-66% AR at study end) give some reassurance that mineralisation will occur.